Pathway figure: Setting the pick: Can PI3K inhibitors circumvent CDK 4/6 inhibitor resistance?
Paper: Setting the pick: Can PI3K inhibitors circumvent CDK 4/6 inhibitor resistance?. Amy S. Clark, et al. Clin Cancer Res. ;27(2):371-373. PMC8278622, F1
Candidate Homo sapiens genes, from OCR of the figure and alias matching: RB1, CCND1, CDK6, CDK4, RHEB, TSC2, PTEN, GSK3B, PDK1

Caption: The intersection among ER, PI3K/AKT/mTOR, and CDK/Rb/E2F pathways, with cyclin D1 a notable common node, along with therapeutics targeting PI3K, ER, and CDK4/6. Cyclin D1 plays a central role in regulating cell cycle progression through binding CDK4/6, leading to a cascade of phosphorylation events on Rb tumor suppressor protein, causing its uncoupling from E2 factor (E2F) transcription factors, allowing them to traverse into the nucleus and induce transcription of genes promoting G1/S phase transition. Cyclin D1 can complex with estrogen receptor (ER) and thereby induce ligand-independent transcriptional activity of ER; estrogen (E) may also induce cyclin D1 expression to drive cell cycle progression. Downstream effectors of PI3K/mTOR complex 1 (mTORC1) – S6K and Eukaryotic initiation factor 4-binding protein 1 (4E-BP1) – induce translation of cyclin D1, while AKT stabilizes cyclin D1 via inhibition of glycogen synthase kinase-3β (GSK3β), a kinase that facilitates proteolytic turnover of cyclin D1 through phosphorylation. The ER pathway is targeted by fulvestrant (an ER degrader) or Tamoxifen (an ER modulator) along with goserelin (a GnRH agonist, not shown). Inhibition of CDK4/6 is achieved with ribociclib. PIK3K 110ɑ is inhibited by alpelisib or buparlisib. Abbreviations: E (Estrogen). P2 (Phosphatidylinositol (4,5)-bisphosphate aka PIP2). P3 (phosphatidylinositol (3,4,5)-trisphosphate aka PIP3).
